Organism: Homo sapiens
Source: CPAD, cancer

Members (5):
CIAPIN1, HMOX1, KLF4, MSI2, SUZ12

Category: Chronic myeloid leukemia (CML)